Organism: Arabidopsis thaliana
Source: PlantGSEA

Genes (52):
AP4.3A, ASN1, AT1G05340, AT1G05575, AT1G15670, AT1G43910, AT1G50040, AT1G61100, AT1G68110, AT1G69360, AT1G72060, AT1G78410, AT2G07777, AT2G17740, AT2G30930, AT2G47440, AT3G23550, AT4G01870, AT4G10500, AT4G15610, AT4G22470, AT4G27450, AT4G28085, AT5G22920, AT5G52390,
BGL2, BGLU11, CIPK15, CIPK3, COR47, CRK11, DFL1, DYL1, EBF2, ERD5, EXO, HWI1, KCS12, MYBR1, PA2, PAD3, PHT1;4, RLP41, RNS1, SAG13, SAG21, SEN1, SPL2, TCH4, TPS10,
WRKY28, XTH33

Induced by both M. persicae feeding (De Vos et al. 2005) and saliva infiltration (Table 1 PubmedID:19558622)

Gene list: DEVOS_M.PERSICAE-FEEDING_SALIVA-INFILTRATION_UP
Myzus persicae (green peach aphid) feeding on Arabidopsis thaliana induces a defence response, quantified as reduced aphid progeny production, in infested leaves but not in other parts of the plant. Similarly, infiltration of aphid saliva into Arabidopsis leaves causes only a local increase in aphid resistance. Further characterization of the defence-eliciting salivary components indicates that Arabidopsis recognizes a proteinaceous elicitor with a size between 3 and 10 kD. Genetic analysis using well-characterized Arabidopsis mutants shows that saliva-induced resistance against M. persicae is independent of the known defence signalling pathways involving salicylic acid, jasmonate and ethylene. Among 78 Arabidopsis genes that were induced by aphid saliva infiltration, 52 had been identified previously as aphid-induced, but few are responsive to the well-known plant defence signalling molecules salicylic acid and jasmonate. Quantitative PCR analyses confirm expression of saliva-induced genes. In particular, expression of a set of O-methyltransferases, which may be involved in the synthesis of aphid-repellent glucosinolates, was significantly up-regulated by both M. persicae feeding and treatment with aphid saliva. However, this did not correlate with increased production of 4-methoxyindol-3-ylmethylglucosinolate, suggesting that aphid salivary components trigger an Arabidopsis defence response that is independent of this aphid-deterrent glucosinolate
Authors: Liming Lai and Xijin Ge
Collection: Literature
